Automatic matches of the figure's words to Homo sapiens gene names (unchecked): GSK3B, CTNNB1, APC, CCND1, LRP6, LRP5
Automatic matches of the figure's words to Mus musculus gene names (unchecked): Gsk3b, Ctnnb1, Apc, Myc, Ccnd1, Lrp6, Lrp5

Caption: Schematics of the Wnt/β-catenin signalling pathway. A) The inactive canonical pathway (OFF state). Without Wnt ligand stimulation through the FZD-LRP5/6 receptor complex, no signal is transduced through Dvl. This results in stabilisation of the destruction complex consisting of Axin, APC, GSK3 and CK1, resulting in phosphorylation of β-catenin and subsequent degradation. B) Active canonical Wnt signalling (ON state). Stimulation by a Wnt ligand activates the FZD receptor and LRP5/6 co-receptors. A signal is transduced through Dvl leading to destabilisation of the destruction complex. Non-phosphorylated (active) β-catenin translocates to the nucleus where is binds to TCF/LEF transcription factors, initiating the transcription of Wnt target genes.
Paper: The Role of Wnt Signalling in Angiogenesis. Jun Jun Olsen, et al. Clin Biochem Rev. 2017 Nov;38(3):131-142. PMC5759160, F3
Pathway figure: Schematics of the Wnt/Beta-catenin signalling pathway
